Phosphatidylethanolamine biosynthesis in Pseudomonas aeruginosa (strain UCBPP-PA14)

Class: Phospholipid metabolism

Sub-pathway: phosphatidylethanolamine from CDP-diacylglycerol
Step 2 of 2: Phosphatidylserine decarboxylase proenzyme, gene psd (PA14_65500), UniProt Q02F61, EC 4.1.1.65
  a 1,2-diacyl-sn-glycero-3-phospho-L-serine + H(+) = a 1,2-diacyl-sn-glycero-3-phosphoethanolamine + CO2 [RHEA:20828]
  Cofactors: pyruvate
  Location: Cell membrane; Peripheral membrane protein
  Evidence for the pathway: by sequence model
